Pathway figure: Two different auxin signaling sensors
Paper: Fleeting hormone cues get stabilized for plant organogenesis. Michael Sauer, et al. Mol Syst Biol. 2011;7:507-507. PMC3159970, F1
Text mining of the figure suggests these Homo sapiens genes: KITLG, TNFRSF10B, CDKN2A

Caption: Two different auxin signaling sensors. (A) The DII box is fused to the yellow fluorescent protein variant VENUS and constitutively expressed. High auxin levels stabilize its interaction with the auxin coreceptors TIR1/AFB, leading to polyubiquitination and degradation, thus providing an inverted image of an early step of auxin signaling. (B) Auxin-dependent degradation of Aux/IAA repressors liberates activating ARF transcription factors (+ARF), which then compete with ARF repressors (−ARF) for the conserved binding motifs present in the synthetic DR5rev promoter. The DR5 activity, thus, monitors the final transcriptional output of the auxin signaling pathway.
